RNASE-E-DEGRADATION-SUBSTRATE-MRNA (cpd28043) in ModelSEED biochemistry

Synonyms: RNase E degradation substrate mRNA

MetaCyc RNASE-E-DEGRADATION-SUBSTRATE-MRNA

Consumed in:
- RNASE-E-DEGRADATION-SUBSTRATE-MRNA <=> ssRNAs (rxn17828, EC 3.1.26.12)
- H2O + RNASE-E-DEGRADATION-SUBSTRATE-MRNA <=> 2 mRNA-Fragments (rxn42620)